2-(1-(3-dimethylaminopropyl)-5-methoxyindol-3-yl)-3-(1H-indol-3-yl)maleimide
Homo sapiens, Comparative Toxicogenomics Database, MeSH C465664

2-(1-(3-dimethylaminopropyl)-5-methoxyindol-3-yl)-3-(1H-indol-3-yl)maleimide results in decreased expression of mRNA:
- CNN1, TAGLN (PMID 15380616)
- TRPA1 (PMID 36847817)

2-(1-(3-dimethylaminopropyl)-5-methoxyindol-3-yl)-3-(1H-indol-3-yl)maleimide results in increased expression of mRNA:
- CXCL8, TRPV1 (PMID 36847817)

2-(1-(3-dimethylaminopropyl)-5-methoxyindol-3-yl)-3-(1H-indol-3-yl)maleimide results in decreased expression of protein:
- CNN1 (PMID 15380616)

2-(1-(3-dimethylaminopropyl)-5-methoxyindol-3-yl)-3-(1H-indol-3-yl)maleimide results in increased activity of protein:
- NTS (PMID 18313772)

Interactions in context:
- 2-(1-(3-dimethylaminopropyl)-5-methoxyindol-3-yl)-3-(1H-indol-3-yl)maleimide inhibits the reaction [WNT5A protein results in increased expression of AQP5 protein] (PMID 26833564)
- 2-(1-(3-dimethylaminopropyl)-5-methoxyindol-3-yl)-3-(1H-indol-3-yl)maleimide inhibits the reaction [Neurotensin results in increased expression of CXCL8 mRNA] (PMID 17000667)
- 2-(1-(3-dimethylaminopropyl)-5-methoxyindol-3-yl)-3-(1H-indol-3-yl)maleimide inhibits the reaction [Neurotensin results in increased expression of CXCL8 protein] (PMID 17000667)
- 2-(1-(3-dimethylaminopropyl)-5-methoxyindol-3-yl)-3-(1H-indol-3-yl)maleimide inhibits the reaction [[GPER1 protein co-treated with Estradiol] results in increased phosphorylation of MAPK1 protein] (PMID 37372083)
- 2-(1-(3-dimethylaminopropyl)-5-methoxyindol-3-yl)-3-(1H-indol-3-yl)maleimide inhibits the reaction [[GPER1 protein co-treated with Estradiol] results in increased phosphorylation of MAPK3 protein] (PMID 37372083)
- 2-(1-(3-dimethylaminopropyl)-5-methoxyindol-3-yl)-3-(1H-indol-3-yl)maleimide promotes the reaction [GRP protein modified form results in increased chemical synthesis of Inositol Phosphates] (PMID 18313772)
- 2-(1-(3-dimethylaminopropyl)-5-methoxyindol-3-yl)-3-(1H-indol-3-yl)maleimide affects the reaction [NTS protein results in increased chemical synthesis of Inositol Phosphates] (PMID 18313772)
- 2-(1-(3-dimethylaminopropyl)-5-methoxyindol-3-yl)-3-(1H-indol-3-yl)maleimide inhibits the reaction [Tetradecanoylphorbol Acetate results in decreased activity of NTS protein] (PMID 18313772)
- Tetradecanoylphorbol Acetate inhibits the reaction [2-(1-(3-dimethylaminopropyl)-5-methoxyindol-3-yl)-3-(1H-indol-3-yl)maleimide results in increased activity of NTS protein] (PMID 18313772)
- 2-(1-(3-dimethylaminopropyl)-5-methoxyindol-3-yl)-3-(1H-indol-3-yl)maleimide affects the reaction [Tetradecanoylphorbol Acetate affects the phosphorylation of PRKCD protein] (PMID 15380616)
- 2-(1-(3-dimethylaminopropyl)-5-methoxyindol-3-yl)-3-(1H-indol-3-yl)maleimide affects the reaction [Tetradecanoylphorbol Acetate affects the phosphorylation of PRKD1 protein] (PMID 15380616)
- 2-(1-(3-dimethylaminopropyl)-5-methoxyindol-3-yl)-3-(1H-indol-3-yl)maleimide inhibits the reaction [manganese chloride results in increased expression of PTGS2 protein] (PMID 19084589)
- 2-(1-(3-dimethylaminopropyl)-5-methoxyindol-3-yl)-3-(1H-indol-3-yl)maleimide inhibits the reaction [Tetradecanoylphorbol Acetate results in increased expression of SOCS3 protein] (PMID 23782265)
- 2-(1-(3-dimethylaminopropyl)-5-methoxyindol-3-yl)-3-(1H-indol-3-yl)maleimide inhibits the reaction [Tetradecanoylphorbol Acetate results in increased expression of SOD2 mRNA] (PMID 21705328)
- 2-(1-(3-dimethylaminopropyl)-5-methoxyindol-3-yl)-3-(1H-indol-3-yl)maleimide inhibits the reaction [Tetradecanoylphorbol Acetate results in increased expression of SOD2 protein] (PMID 21705328)
- 2-(1-(3-dimethylaminopropyl)-5-methoxyindol-3-yl)-3-(1H-indol-3-yl)maleimide inhibits the reaction [Tetradecanoylphorbol Acetate promotes the reaction [benz(a)anthracene results in increased expression of TFF1 mRNA]] (PMID 22643241)
- 2-(1-(3-dimethylaminopropyl)-5-methoxyindol-3-yl)-3-(1H-indol-3-yl)maleimide inhibits the reaction [Tetradecanoylphorbol Acetate promotes the reaction [benz(a)anthracene results in increased expression of TFF1 protein]] (PMID 22643241)

Effects on cell and tissue processes:
- 2-(1-(3-dimethylaminopropyl)-5-methoxyindol-3-yl)-3-(1H-indol-3-yl)maleimide inhibits the reaction [Hydrogen Peroxide results in increased negative regulation of lysosome organization], in Neural Stem Cells, Cell Line, Tumor, Lysosomes (PMID 30229906)
- 2-(1-(3-dimethylaminopropyl)-5-methoxyindol-3-yl)-3-(1H-indol-3-yl)maleimide inhibits the reaction [[Hydrogen Peroxide results in increased negative regulation of lysosome organization] which results in increased negative regulation of sequestering of zinc ion], in Neural Stem Cells, Cell Line, Tumor, Lysosomes (PMID 30229906)
- 2-(1-(3-dimethylaminopropyl)-5-methoxyindol-3-yl)-3-(1H-indol-3-yl)maleimide inhibits the reaction [Hydrogen Peroxide results in increased negative regulation of mitochondrion organization], in Neural Stem Cells, Cell Line, Tumor, Mitochondria (PMID 30229906)
- 2-(1-(3-dimethylaminopropyl)-5-methoxyindol-3-yl)-3-(1H-indol-3-yl)maleimide inhibits the reaction [Hydrogen Peroxide results in increased positive regulation of cell death], in Neural Stem Cells, Cell Line, Tumor, Mitochondria (PMID 30229906)
- 2-(1-(3-dimethylaminopropyl)-5-methoxyindol-3-yl)-3-(1H-indol-3-yl)maleimide inhibits the reaction [Tetradecanoylphorbol Acetate results in increased positive regulation of protein kinase C activity], in Prostate, Cell Line, Tumor (PMID 18313772)
- 2-(1-(3-dimethylaminopropyl)-5-methoxyindol-3-yl)-3-(1H-indol-3-yl)maleimide inhibits the reaction [Hydrogen Peroxide results in increased positive regulation of reactive oxygen species biosynthetic process], in Neural Stem Cells, Cell Line, Tumor, Mitochondria (PMID 30229906)
- 2-(1-(3-dimethylaminopropyl)-5-methoxyindol-3-yl)-3-(1H-indol-3-yl)maleimide inhibits the reaction [Hydrogen Peroxide results in increased positive regulation of sequestering of zinc ion], in Neural Stem Cells, Cell Line, Tumor, Mitochondria (PMID 30229906)
- 2-(1-(3-dimethylaminopropyl)-5-methoxyindol-3-yl)-3-(1H-indol-3-yl)maleimide inhibits the reaction [N-Methylaspartate results in increased protein kinase C activity], in Neurons, Cell Line, Tumor (PMID 31945382)
- 2-(1-(3-dimethylaminopropyl)-5-methoxyindol-3-yl)-3-(1H-indol-3-yl)maleimide results in decreased protein kinase C signaling, in Prostate, Cell Line, Tumor (PMID 18313772)
